MNXR152632: 3-hydroxyacyl-[acyl-carrier-protein] dehydratase (n-C4:0)

Reaction: But-2-enoyl-[acyl-carrier protein] (MNXM728705) + H2O (WATER) = (3R)-3-Hydroxyacyl-[acyl-carrier protein] (MNXM738485)
Not balanced or not checked.
Compounds:
- But-2-enoyl-[acyl-carrier protein] (MNXM728705; biggM:but2eACP), C15H25N2O8PS*, charge -1, SMILES [*]OP(=O)([O-])OCC(C)(C)C(O)C(=O)NCCC(=O)NCCSC(=O)C=CC
- H2O (WATER; mnx:WATER), H2O, charge 0, SMILES [H]O[H]
- (3R)-3-Hydroxyacyl-[acyl-carrier protein] (MNXM738485; biggM:3haACP), C15H27N2O9PS*, charge -1, SMILES [*]OP(=O)([O-])OCC(C)(C)C(O)C(=O)NCCC(=O)NCCSC(=O)CC(C)O
EC numbers: 4.2.1.58 (Transferred entry: 4.2.1.59)

The same reaction in each source database:
- BiGG 3HAD40 (3-hydroxyacyl-[acyl-carrier-protein] dehydratase (n-C4:0)): But-2-enoyl-[acyl-carrier protein] + H2O H2O = (3R)-3-Hydroxyacyl-[acyl-carrier protein]
- BiGG 3HAD40c (3-hydroxyacyl-[acyl-carrier-protein]dehydratase(n-C4:0),apicoplast): But-2-enoyl-[acyl-carrier protein] + H2O H2O = (3R)-3-Hydroxyacyl-[acyl-carrier protein]
